CCNL1: pathway-derived functional interactions
Reactome functional interaction network. Organism: Homo sapiens.

CCNL1 is acted on by [expression control] TFAP2C.